CCDC74B (Homo sapiens): relations recorded in Comparative Toxicogenomics Database
Pathway Commons computed the links between genes from records about chemicals. Many just mean that two genes share a chemical or a treatment in the cited papers.

CCDC74B has its expression controlled by TGFB1 [PMID 30165855].
CCDC74B is affected by 17beta-estradiol [PMID 30165855]; Arsenic [PMID 32525701]; Licochalcone B [PMID 33647349]; N(alpha)-methyl-L-tryptophan [PMID 31054353]; aflatoxin B1 [PMID 21641981]; all-trans-retinoic acid [PMID 23724009]; atrazine [PMID 22378314]; benzo[a]pyrene [PMID 22316170]; copper(II) sulfate [PMID 19549813]; folic acid [PMID 21867686]; fonofos [PMID 22847954]; parathion [PMID 22847954]; sodium arsenite [PMID 34032870]; temozolomide [PMID 31758290]; terbufos [PMID 22847954]; thapsigargin [PMID 22378314]; tunicamycin [PMID 22378314].